Responses to chromosomal instability
Genomic instability and cancer: lessons from Drosophila. Stephan U. Gerlach, et al. Open Biol. 2020 Jun;10(6):200060. PMC7333890, Figure 1

Responses to chromosomal instability. Errors of the mitotic machinery and its control mechanisms, such as the SAC, can trigger chromosomal instability. Diploid cells, including epithelial cells and stem cells, can undergo a mis-segregation of chromosomes, for example through multipolar mitosis. This can lead to aneuploidy, which describes the divergence from a diploid karyotype. In turn, the JNK stress signalling pathway is activated due to aneuploidy. This stress signalling mediates the removal of the damaged cells through apoptosis. For example, this is the case for wing imaginal epithelial cells. However, a resistance to apoptosis of cells can lead to tumorigenesis. This is the case for intestinal stem cells that generally do not undergo apoptosis. Epithelial cells that suppress apoptosis, for example through genetic manipulation, trigger tumorigenesis as well.

Candidate Homo sapiens genes, from OCR of the figure and alias matching: MAPK8, MAPK9, MAPK10
